Organism: Homo sapiens

Receptors in cell-cell communication lists:
1. xxx: listed by Kirouac 2010

Ligand: interleukin 1 receptor antagonist (IL1RN)